Organism: Drosophila melanogaster

Components:
Tfb5 (UniProt B7Z018)
CycH (UniProt O76513)
hay (General transcription and DNA repair factor IIH helicase/translocase subunit XPB, UniProt Q02870)
Cdk7 (UniProt Q24216)
Mat1 (UniProt Q7KPG8)
Xpd (UniProt Q7KVP9)
Tfb1 (General transcription factor IIH subunit 1, UniProt Q960E8)
Ssl1 (UniProt Q9VNP8)
Tfb4 (UniProt Q9VPX4)
mrn (UniProt Q9VUR1)

EC: 3.6.4.12, 2.7.11.23, 2.7.11.22
Rhea reactions: RHEA:13065, Rhea 17989, Rhea 10216, Rhea 46608
Evidence: biological system reconstruction evidence based on inference from background scientific knowledge used in manual assertion (ECO:0005547)
References: PMID 15354295, PMID 25431422, PMID 29664212, PMID 19008953

Complex: General transcription factor TFIIH complex
Complex Portal accession: CPX-2258

General transcription factor involved in transcriptional initiation, activation and elongation, the cell cycle and nucleotide excision repair. The ATPase/helicase activities of ERCC2/xpd and ERCC3/hay are required for promoter melting at transcription initiation sites and damaged DNA opening at nucleotide excision repair sites and the protein kinase activity of CDK7 is necessary for phosphorylation of the C-terminal domain of the largest subunit of RNA polymerase II, other transcription factors and nuclear receptors.

Gene Ontology: 5'-3' DNA helicase activity (GO:0043139); ATP binding (GO:0005524); nucleotide-excision repair (GO:0006289); transcription initiation from RNA polymerase II promoter (GO:0006367); nucleus (GO:0005634); cyclin-dependent protein kinase activity (GO:0097472); transcription factor TFIIH holo complex (GO:0005675)